pglyrp6 (ZFIN:ZDB-GENE-071227-2)
GO-CAM causal activity model. Organism: Danio rerio.

Annotated activities:
- pglyrp6 has N-acetylmuramoyl-L-alanine amidase activity [direct assay: PMID 17892854]
- pglyrp6 acts causally upstream of or within defense response to bacterium [direct assay: PMID 17892854]